PGAM1 (Homo sapiens): relations recorded in PhosphoSitePlus

PGAM1 has its phosphorylation controlled by PAK1 [PMID 12189148, 18669648, 19651622, 19690332, 20058876, 20068231 and 19 more].